Reaction catalysed:
- L-asparaginyl-[protein] + UDP-N-acetyl-alpha-D-glucosamine = N(4)-(N-acetyl-beta-D-glucosaminyl)-L-asparaginyl-[protein] + UDP + H(+)
Rhea reactions: L-asparaginyl-[protein] + UDP-N-acetyl-alpha-D-glucosamine = N(4)-(N-acetyl-beta-D-glucosaminyl)-L-asparaginyl-[protein] + UDP + H(+) (RHEA:16533)

This is EC 2.4.1.94, protein N-acetylglucosaminyltransferase.
Other names: N-GlcNAc transferase
Class: Transferases (EC 2.-.-.-) > Glycosyltransferases (EC 2.4.-.-) > Hexosyltransferases (EC 2.4.1.-)
Comments:
- The acceptor is the asparagine residue in a sequence of the form Asn-Xaa-(Ser/Thr).
